A compound

[Properties]
* Formula: C16H19N3O4S
* Exact mass: 349.1096
* Mol weight: 349.41

The compound described above: Cephradine
KEGG compound C06897
Also called: Cefradine

[Comment]
* Same as: D00264

[Cross-references]
* CAS: 38821-53-3
* PubChem: 9114
* NIKKAJI: J3.185B
